ModelSEED biochemistry: EC 2.4.1 (part 5 of 14)

1594 reactions.

RXN-12696.c (rxn23111): 2-Naphthol + UDP-GLUCOSE => UDP + H+ + 2-naphthol glucoside. EC 2.4.1.35; dG'0 -19.1 +/- 0.4 kcal/mol (eQuilibrator); MetaCyc RXN-12696
RXN-12698.c (rxn23114): 1-Naphthol + UDP-GLUCOSE => UDP + H+ + 1-naphthol glucoside. EC 2.4.1.35; dG'0 -19.1 +/- 0.4 kcal/mol (eQuilibrator); MetaCyc RXN-12698
RXN-12696.c.metaexp.CPD-12575 (rxn37168): UDP-glucose + 2-Naphthol => UDP + H+ + 2-naphthol glucoside. EC 2.4.1.35; dG'0 -18.4 +/- 0.5 kcal/mol (eQuilibrator); MetaCyc RXN-12696
RXN-12698.c.metaexp.CPD-12575 (rxn37169): UDP-glucose + 1-Naphthol => UDP + H+ + 1-naphthol glucoside. EC 2.4.1.35; dG'0 -18.4 +/- 0.5 kcal/mol (eQuilibrator); MetaCyc RXN-12698
GDPglucose:D-glucose-6-phosphate 1-alpha-D-glucosyltransferase (rxn01561): D-glucose-6-phosphate + GDP-glucose <=> GDP + H+ + Trehalose 6-phosphate. EC 2.4.1.36; dG'0 -4.9 +/- 1.6 kcal/mol (dGPredictor); KEGG R02168, R06125; Rhea 14605, 14606, 14607, 14608; also called GDP-glucose:D-glucose-6-phosphate 1-alpha-D-glucosyltransferase
GDPglucose:D-glucose-6-phosphate 1-alpha-D-glucosyltransferase (rxn15310): GDP-glucose + alpha-D-Glucose 6-phosphate <=> GDP + H+ + Trehalose 6-phosphate. EC 2.4.1.36; KEGG R02168, R06125; MetaCyc 2.4.1.36-RXN; also called GDP-glucose-glucose-phosphate glucosyltransferase; GDP-glucose:D-glucose-6-phosphate 1-alpha-D-glucosyltransferase; alpha,alpha-trehalose-phosphate synthase (GDP-forming); guanosine diphosphoglucose-glucose phosphate glucosyltransferase
GDP-glucose:D-glucose-6-phosphate 1-alpha-D-glucosyltransferase (rxn15311): GDP-glucose + beta-D-Glucose 6-phosphate <=> GDP + H+ + Trehalose 6-phosphate. EC 2.4.1.36; KEGG R06125
UDPgalactose:glycoprotein-alpha-L-fucosyl-(1,2)-D-galactose (rxn06722): UDP-galactose + alpha-L-Fucosyl-(1->2)-D-galactosyl-R <=> UDP + H+ + alpha-D-galactosyl-(1,3)-[alpha-L-fucosyl-(1,2)]-D-galactoside. EC 2.4.1.37; KEGG R04548
fucosylgalactoside 3-alpha-galactosyltransferase (rxn17593): UDP-galactose + GLYCOPROTEIN-ETCETERA-GALACTOSE <=> UDP + H+ + Galactosyl-fucosyl-galactosyl-R. EC 2.4.1.37; MetaCyc 2.4.1.37-RXN; also called UDP-galactose:O-alpha-L-fucosyl(1->2)D-galactose alpha-D-galactosyltransferase; UDP-galactose:alpha-L-fucosyl-(1->2)-D-galactoside 3-alpha-D-galactosyltransferase; UDP-galactose:alpha-L-fucosyl-1,2-D-galactoside 3-alpha-D-galactosyltransferase; UDPgalactose:glycoprotein-alpha-L-fucosyl-(1,2)-D-galactose 3-alpha-D-galactosyltransferase
unnamed reaction (rxn42207): alpha-L-Fucosyl-(1->2)-D-galactosyl-R + UDP-D-galactopyranose <=> UDP + H+ + Galactosyl-fucosyl-galactosyl-R. EC 2.4.1.37; MetaCyc 2.4.1.37-RXN
UDPgalactose:N-acetyl-beta-D-glucosaminylglycopeptide beta-1,4-galactosyltransferase (rxn03100): UDP-galactose + N-Acetyl-beta-D-glucosaminyl-glycopeptide <=> UDP + H+ + beta-D-Galactosyl-1,4-N-acetyl-beta-D-glucosaminylglycopeptide. EC 2.4.1.38; KEGG R04495; also called UDP-alpha-D-galactose:N-acetyl-beta-D-glucosaminylglycopeptide 4-beta-galactosyltransferase; UDPgalactose:N-acetyl-beta-D-glucosaminylglycopeptide
UDP-galactose-glycoprotein galactosyltransferase (rxn17594): UDP-galactose + CPD-8595 <=> UDP + H+ + B-D-Gal-14-B-D-NAcGln-Glglycopeptides. EC 2.4.1.38; MetaCyc 2.4.1.38-RXN; also called GalT; UDP-galactose:N-acetyl-beta-D-glucosaminylglycopeptide 4-beta-galactosyltransferase; UDP-galactose:N-acetyl-beta-D-glucosaminylglycopeptide beta-1,4-galactosyltransferase; beta-N-acetyl-beta1-4-galactosyltransferase; not balanced as written (MI:C:14/H:23/N:1/O:10)
unnamed reaction (rxn41752): N-Acetyl-beta-D-glucosaminyl-glycopeptide + UDP-D-galactopyranose <=> UDP + H+ + beta-D-Galactosyl-1,4-N-acetyl-D-glucosaminyl-glycoprotein. EC 2.4.1.38; MetaCyc 2.4.1.38-RXN; Rhea 22932, 22933, 22934, 22935
UDP-N-acetyl-D-glucosamine:estradiol-17alpha-3-D-glucuronoside 17alpha-N-acetylglucosaminyltransferase (rxn03076): UDP-N-acetylglucosamine + Estradiol-17alpha 3-D-glucuronoside <=> UDP + H+ + 17alpha-(N-Acetyl-D-glucosaminyl)-estradiol 3-D-glucuronoside. EC 2.4.1.39; KEGG R04451; MetaCyc 2.4.1.39-RXN; also called 17alpha-N-acetylglucosaminyltransferase; UDP-N-acetyl-D-glucosamine:estradiol-17alpha-3-D-glucuronoside; hydroxy steroid acetylglucosaminyltransferase; steroid N-acetylglucosaminyltransferase
UDP-N-acetyl-D-galactosamine:glycoprotein-alpha-L-fucosyl-(1,2)-D-galactose 3-N-acetyl-D-galactosaminyltransferase (rxn03059): UDP-N-acetyl-D-galactosamine + alpha-L-Fucosyl-(1->2)-D-galactosyl-R <=> UDP + H+ + N-Acetyl-alpha-D-galactosaminyl-(1,3)-[alpha-L-fucosyl-(1,2)]-D- galactoside. EC 2.4.1.40; KEGG R04423; also called UDP-N-acetyl-D-galactosamine:glycoprotein-alpha-L-fucosyl-(1,2)-D-; galactose 3-N-acetyl-D-galactosaminyltransferase
histo-blood group A glycosyltransferase (Fucalpha1->2Galalpha1->3-N-acetylgalactosaminyltransferase) (rxn17595): UDP-N-acetyl-D-galactosamine + GLYCOPROTEIN-ETCETERA-GALACTOSE <=> UDP + H+ + N-Acetyl-alpha-D-galactosaminyl-(1,3)-[alpha-L-fucosyl-(1,2)]-D- galactoside. EC 2.4.1.40; MetaCyc 2.4.1.40-RXN; also called A-transferase; UDP-GalNAc:Fucalpha1->2Galalpha1->3-N-acetylgalactosaminyltransferase; UDP-N-acetyl-D-galactosamine:alpha-L-fucosyl-1,2-D-galactose 3-N-acetyl-D-galactosaminyltransferase; UDP-N-acetyl-D-galactosamine:glycoprotein-alpha-L-fucosyl-(1,2)-D-galactose 3-N-acetyl-D-galactosaminyltransferase
unnamed reaction (rxn43995): alpha-L-Fucosyl-(1->2)-D-galactosyl-R + UDP-GalNAc <=> UDP + H+ + N-Acetyl-alpha-D-galactosaminyl-(1,3)-[alpha-L-fucosyl-(1,2)]-D- galactoside. EC 2.4.1.40; MetaCyc 2.4.1.40-RXN; Rhea 19021, 19022, 19023, 19024
UDP-N-acetyl-D-galactosamine:polypeptide N-acetylgalactosaminyl transferase (rxn06116): UDP-N-acetyl-D-galactosamine + Polypeptide <=> UDP + N-Acetyl-D-galactosaminyl-polypeptide. EC 2.4.1.41; KEGG R02183; also called UDP-N-acetyl-D-galactosamine:polypeptide N-acetylgalactosaminyl; not balanced as written (MI:C:-6/H:-8/N:-3/O:-3/R:-2|CI:-1)
polypeptide-N-acetylgalactosamine transferase (rxn17596): UDP-N-acetyl-D-galactosamine + POLYPEPTIDE <=> UDP + N-ACETYL-D-GALACTOSAMINYL-POLYPEPTIDE. EC 2.4.1.41; MetaCyc 2.4.1.41-RXN; also called UDP-GalNAc:polypeptide N-acetylgalactosaminyl transferase; UDP-GalNAc:polypeptide N-acetylgalactosaminyltransferase; UDP-N-acetyl-D-galactosamine:polypeptide N-acetylgalactosaminyl-transferase; UDP-N-acetyl-alpha-D-galactosamine:polypeptide N-acetylgalactosaminyltransferase; not balanced as written (CPDFORMERROR)
unnamed reaction (rxn46860): UDP-GalNAc + Glycoprotein-L-serine-or-L-threonine <=> UDP + H+ + D-Gal-NAc--Glycoproteins. EC 2.4.1.41; MetaCyc 2.4.1.41-RXN
UDP-D-galacturonate:1,4-alpha-poly-D-galacturonate 4-alpha-D-galacturonosyltransferase (rxn06659): UDP => UDPgalacturonate. EC 2.4.1.43; KEGG R04343; MetaCyc 2.4.1.43-RXN; Rhea 13573, 13574, 13575, 13576; also called UDP galacturonate-polygalacturonate alpha-galacturonosyltransferase; UDP-D-galacturonate:(1->4)-alpha-poly-D-galacturonate 4-alpha-D-galacturonosyltransferase; polygalacturonate 4-alpha-galacturonosyltransferase; uridine diphosphogalacturonate-polygalacturonate alpha-galacturonosyltransferase; not balanced as written (MI:C:-6/H:-8/O:-6)
UDP-D-galacturonate:1,4-alpha-poly-D-galacturonate 4-alpha-D-galacturonosyltransferase (rxn06879): UDPgalacturonate <=> UDP + Pectin. EC 2.4.1.43; KEGG R05191, R06278; also called 4-alpha-D-galacturonosyltransferase; UDP-D-galacturonate:1,4-alpha-poly-D-galacturonate; not balanced as written (MI:C:20/H:26/O:18/R:2|CI:-2)
UDP-D-galacturonate:1,4-alpha-poly-D-galacturonate 4-alpha-D-galacturonosyltransferase (rxn15573): UDPgalacturonate <=> UDP + Pectate. EC 2.4.1.43; KEGG R06072; not balanced as written (MI:C:12/H:15/O:13|CI:-3)
UDP galacturonate-polygalacturonate alpha-galacturonosyltransferase (rxn17597): UDP => UDPgalacturonate. EC 2.4.1.43; KEGG R04343; MetaCyc 2.4.1.43-RXN; Rhea 13573, 13574, 13575, 13576; also called UDP-D-galacturonate:(1->4)-alpha-poly-D-galacturonate 4-alpha-D-galacturonosyltransferase; UDP-D-galacturonate:1,4-alpha-poly-D-galacturonate 4-alpha-D-galacturonosyltransferase; polygalacturonate 4-alpha-galacturonosyltransferase; uridine diphosphogalacturonate-polygalacturonate alpha-galacturonosyltransferase; not balanced as written (MI:C:-6/H:-8/O:-6); obsolete duplicate of rxn06659
UDPgalactose:lipopolysaccharide 3-alpha-D-galactosyltransferase (rxn06068): UDP-galactose + LPS <=> UDP + 3-alpha-D-Galactosyl-[lipopolysaccharide glucose]. EC 2.4.1.44; KEGG R01997; also called UDP-alpha-D-galactose:lipopolysaccharide 3-alpha-D-galactosyltransferase; not balanced as written (CPDFORMERROR)
uridine diphosphate galactose:lipopolysaccharide alpha-3-galactosyltransferase (rxn17598): UDP-galactose + Lipopolysaccharides <=> UDP + 3-alpha-D-Galactosyl-[lipopolysaccharide glucose]. EC 2.4.1.44; MetaCyc 2.4.1.44-RXN; also called UDP-galactose:lipopolysaccharide 3-alpha-D-galactosyltransferase; UDP-galactose:lipopolysaccharide alpha,3-galactosyltransferase; UDP-galactose:polysaccharide galactosyltransferase; lipopolysaccharide 3-alpha-galactosyltransferase; not balanced as written (MI:C:-163/H:-283/N:-2/O:-89/P:-4|CI:9)
RXN0-5124.c (rxn26112): UDP-galactose + glucosyl-(heptosyl)3-Kdo2-lipid A-bisphosphate <=> UDP + H+ + galactosyl-glucosyl-(heptosyl)3-Kdo2-lipid A-bisphosphate. EC 2.4.1.44; dG'0 -2.4 +/- 0.6 kcal/mol (eQuilibrator); MetaCyc RXN0-5124
RXN0-5125.c (rxn26113): galactosyl-glucosyl-(heptosyl)3-Kdo2-lipid A-bisphosphate + UDP-GLUCOSE <=> UDP + H+ + galactosyl-(glucosyl)2-(heptosyl)3-Kdo2-lipid A-bisphosphate. EC 2.4.1.44; dG'0 -2.1 +/- 0.5 kcal/mol (eQuilibrator); MetaCyc RXN0-5125
RXN0-5125.c.metaexp.CPD-12575 (rxn37437): UDP-glucose + galactosyl-glucosyl-(heptosyl)3-Kdo2-lipid A-bisphosphate <=> UDP + H+ + galactosyl-(glucosyl)2-(heptosyl)3-Kdo2-lipid A-bisphosphate. EC 2.4.1.44, 2.4.1.73; dG'0 -1.4 +/- 0.6 kcal/mol (eQuilibrator); MetaCyc RXN0-5125
unnamed reaction (rxn41869): glucosyl-(heptosyl)3-Kdo2-lipid A-bisphosphate + UDP-D-galactopyranose <=> UDP + H+ + galactosyl-glucosyl-(heptosyl)3-Kdo2-lipid A-bisphosphate. EC 2.4.1.44; dG'0 -3.0 +/- 0.5 kcal/mol (eQuilibrator); MetaCyc RXN0-5124
UDPgalactose:2-(2-hydroxyacyl)sphingosine 1-beta-D-galactosyl transferase (rxn06653): UDP-galactose + 2-(2-Hydroxyacyl)sphingosine <=> UDP + H+ + 1-(beta-D-Galactosyl)-2-(2-hydroxyacyl)sphingosine. EC 2.4.1.45; KEGG R04322; also called UDP-alpha-D-galactose:2-(2-hydroxyacyl)sphingosine 1-beta-D-galactosyltransferase; UDPgalactose:2-(2-hydroxyacyl)sphingosine 1-beta-D-galactosyl
UDP-galactose:ceramide galactosyltransferase (rxn17599): UDP-galactose + 2-2-HYDROXYACYLSPHINGOSINE <=> UDP + H+ + 1-BETA-D-GALACTOSYL-2-2-HYDROXYACYLS. EC 2.4.1.45; MetaCyc 2.4.1.45-RXN; also called 2-hydroxyacylsphingosine 1-beta-galactosyltransferase; UDP-galactose:2-(2-hydroxyacyl)sphingosine 1-beta-D-galactosyl-transferase; UDP-galactose:2-2-hydroxyacylsphingosine galactosyltransferase; UDPgalactose-2-hydroxyacylsphingosine galactosyltransferase
UDPgalactose:1,2-diacylglycerol 3-beta-D-galactosyltransferase (rxn06220): UDP-galactose + 1,2-Diacyl-sn-glycerol <=> UDP + H+ + MGDG. EC 2.4.1.46; KEGG R02691
UDP galactose-1,2-diacylglycerol galactosyltransferase (rxn17600): UDP-galactose + 1,2-Diacyl-sn-glycerol <=> UDP + H+ + D-Galactosyl-12-diacyl-glycerols. EC 2.4.1.46; MetaCyc 2.4.1.46-RXN; also called 1,2-diacylglycerol 3-beta-galactosyltransferase; 1beta-MGDG; MGDG synthase; UDP-galactose-diacylglyceride galactosyltransferase
UDP galactose-1,2-diacylglycerol galactosyltransferase (rxn17601): UDP-galactose + 1,2-Diacyl-sn-glycerol <=> UDP + H+ + D-Galactosyl-12-diacyl-glycerols. EC 2.4.1.46; MetaCyc 2.4.1.46-RXN; also called 1,2-diacylglycerol 3-beta-galactosyltransferase; 1beta-MGDG; MGDG synthase; UDP-galactose-diacylglyceride galactosyltransferase; obsolete duplicate of rxn17600
unnamed reaction (rxn44722): UDP-D-galactopyranose + 1-oleoyl-2-palmitoyl-glycerol <=> UDP + H+ + 1-(9Z-octadecenoyl)-2-hexadecanoyl-3-O-beta-D-galactosyl-sn-glycerol. EC 2.4.1.46; dG'0 -3.0 +/- 0.5 kcal/mol (eQuilibrator); MetaCyc RXN-16027; Rhea 48496, 48497, 48498, 48499
UDP-galactose:N-acylsphingosine D-galactosyltransferase (rxn01090): UDP-galactose + Ceramide <=> UDP + H+ + Cerebroside. EC 2.4.1.47; KEGG R01500, R06277; also called UDP-alpha-D-galactose:N-acylsphingosine D-galactosyltransferase; UDPgalactose:N-acylsphingosine D-galactosyltransferase
N-acylsphingosine galactosyltransferase (rxn17602): UDP-galactose + Ceramides <=> UDP + H+ + A-GALACTOSYLCERAMIDE. EC 2.4.1.47; MetaCyc 2.4.1.47-RXN; also called UDP galactose-N-acylsphingosine galactosyltransferase; UDP-galactose:N-acylsphingosine D-galactosyltransferase; uridine diphosphogalactose-acylsphingosine galactosyltransferase; not balanced as written (MI:C:15/H:29/R:-1)
unnamed reaction (rxn43588): 2-2-HYDROXYACYLSPHINGOSINE + UDP-D-galactopyranose <=> UDP + H+ + 1-BETA-D-GALACTOSYL-2-2-HYDROXYACYLS. EC 2.4.1.47; MetaCyc 2.4.1.45-RXN
GDP-mannose:heteroglycan 2-alpha-D-mannosyltransferase (rxn06479): GDP-mannose + Heteroglycan <=> GDP + 2-alpha-D-Mannosylheteroglycan. EC 2.4.1.48; KEGG R03768; also called GDPmannose:heteroglycan 2-(or 3-)-alpha-D-mannosyltransferase; not balanced as written (CPDFORMERROR)
GDP-mannose:heteroglycan 3-alpha-D-mannosyltransferase (rxn06480): GDP-mannose + Heteroglycan <=> GDP + 3-alpha-D-Mannosylheteroglycan. EC 2.4.1.48; KEGG R03769; also called GDPmannose:heteroglycan 2-(or 3-)-alpha-D-mannosyltransferase; not balanced as written (CPDFORMERROR)
GDP mannose alpha-mannosyltransferase (rxn17603): GDP-mannose + Heteroglycans <=> GDP + 2-Alpha-Mannosyl-Heteroglycans. EC 2.4.1.48; MetaCyc 2.4.1.48-RXN; also called GDP-mannose:heteroglycan 2-(or 3-)-alpha-D-mannosyltransferase; guanosine diphosphomannose-heteroglycan alpha-mannosyltransferase; heteroglycan alpha-mannosyltransferase; not balanced as written (CPDFORMERROR)
GDP mannose alpha-mannosyltransferase (rxn24550): GDP-mannose + Heteroglycans <=> GDP + 3-Alpha-Mannosyl-Heteroglycans. EC 2.4.1.48; MetaCyc RXN-7992; also called GDP-mannose:heteroglycan 2-(or 3-)-alpha-D-mannosyltransferase; guanosine diphosphomannose-heteroglycan alpha-mannosyltransferase; heteroglycan alpha-mannosyltransferase; not balanced as written (CPDFORMERROR)
unnamed reaction (rxn41847): GDP-mannose + Heteroglycans <=> GDP. EC 2.4.1.48; MetaCyc 2.4.1.48-RXN, RXN-7992; not balanced as written (CPDFORMERROR)
1,4-beta-D-oligo-D-glucan:phosphate alpha-D-glucosyltransferase (rxn15556): Phosphate + Cellulose <=> Glucose-1-phosphate. EC 2.4.1.49; KEGG R06022; not balanced as written (MI:R:-2)
beta-1,4-oligoglucan:orthophosphate glucosyltransferase (rxn19279): Phosphate + Cellodextrins <=> Glucose-1-phosphate + 1-4-beta-D-Glucan. EC 2.4.1.49; MetaCyc CELLODEXTRIN-PHOSPHORYLASE-RXN; also called (1->4)-beta-D-glucan:phosphate alpha-D-glucosyltransferase; 1,4-beta-D-oligo-D-glucan:phosphate alpha-D-glucosyltransferase; cellodextrin phosphorylase; not balanced as written (MI:C:6/H:10/O:5)
UDPgalactose:procollagen-5-hydroxy-L-lysine D-galactosyltransferase (rxn02423): UDP-galactose + 5-Hydroxylysine <=> UDP + H+ + Procollagen 5-(D-galactosyl)-L-lysine. EC 2.4.1.50; KEGG R03380; also called UDP-alpha-D-galactose:procollagen-5-hydroxy-L-lysine D-galactosyltransferase
hydroxylysine galactosyltransferase (rxn20609): UDP-galactose + PROCOLLAGEN-5-HYDROXY-L-LYSINE <=> UDP + H+ + PROCOLLAGEN-5-GALACTOSYLOXY-L-LYSINE. EC 2.4.1.50; MetaCyc PROCOLLAGEN-GALACTOSYLTRANSFERASE-RXN; also called UDP galactose-collagen galactosyltransferase; UDP-galactose:procollagen-5-hydroxy-L-lysine D-galactosyltransferase; UDPgalactose:5-hydroxylysine-collagen galactosyltransferase; collagen galactosyltransferase
unnamed reaction (rxn41857): PROCOLLAGEN-5-HYDROXY-L-LYSINE + UDP-D-galactopyranose <=> UDP + H+ + PROCOLLAGEN-5-GALACTOSYLOXY-L-LYSINE. EC 2.4.1.50; MetaCyc PROCOLLAGEN-GALACTOSYLTRANSFERASE-RXN
UDPglucose:poly(glycerol-phosphate) alpha-D-glucosyltransferase (rxn06565): UDP-glucose + (Glycerophosphate)n <=> UDP + alpha-D-Glucosylpoly(glycerol phosphate). EC 2.4.1.52; KEGG R04041; not balanced as written (MI:C:12/H:19/O:10|CI:-1)
Poly(glycerol-phosphate) alpha-glucosyltransferase (rxn10193): 45 UDP-glucose + Prenol-45n teichoic acid <=> 45 UDP + 45 H+ + Prenol-45n teichoic acid-glucose substituted. EC 2.4.1.52
palmitoyl-lipoteichoic acid synthesis (n=24), linked, glucose substituted (rxn10298): 24 UDP-glucose + Palmitoyllipoteichoic acid (n=24), linked, unsubstituted <=> 24 UDP + 24 H+ + Palmitoyllipoteichoic acid (n=24), linked, glucose substituted. EC 2.4.1.52
myristoyl-lipoteichoic acid synthesis (n=24), linked, glucose substituted (rxn10299): 24 UDP-glucose + Myristoyllipoteichoic acid (n=24), linked, unsubstituted <=> 24 UDP + 24 H+ + Myristoyllipoteichoic acid (n=24), linked, glucose substituted. EC 2.4.1.52
stearoyl-lipoteichoic acid synthesis (n=24), linked, glucose substituted (rxn10300): 24 UDP-glucose + Stearoyllipoteichoic acid (n=24), linked, unsubstituted <=> 24 UDP + 24 H+ + Stearoyllipoteichoic acid (n=24), linked, glucose substituted. EC 2.4.1.52
isoheptadecanoyl-lipoteichoic acid synthesis (n=24), linked, glucose substituted (rxn10301): 24 UDP-glucose + Isoheptadecanoyllipoteichoic acid (n=24), linked, unsubstituted <=> 24 UDP + 24 H+ + Isoheptadecanoyllipoteichoic acid (n=24), linked, glucose substituted. EC 2.4.1.52
anteisoheptadecanoyl-lipoteichoic acid synthesis (n=24), linked, glucose substituted (rxn10302): 24 UDP-glucose + Anteisoheptadecanoyllipoteichoic acid (n=24), linked, unsubstituted <=> 24 UDP + 24 H+ + Anteisoheptadecanoyllipoteichoic acid (n=24), linked, glucose substituted. EC 2.4.1.52
isotetradecanoyl-lipoteichoic acid synthesis (n=24), linked, glucose substituted (rxn10303): 24 UDP-glucose + Isotetradecanoyllipoteichoic acid (n=24), linked, unsubstituted <=> 24 UDP + 24 H+ + Isotetradecanoyllipoteichoic acid (n=24), linked, glucose substituted. EC 2.4.1.52
isopentadecanoyl-lipoteichoic acid synthesis (n=24), linked, glucose substituted (rxn10304): 24 UDP-glucose + Isopentadecanoyllipoteichoic acid (n=24), linked, unsubstituted <=> 24 UDP + 24 H+ + Isopentadecanoyllipoteichoic acid (n=24), linked, glucose substituted. EC 2.4.1.52
anteisopentadecanoyl-lipoteichoic acid synthesis (n=24), linked, glucose substituted (rxn10305): 24 UDP-glucose + Anteisopentadecanoyllipoteichoic acid (n=24), linked, unsubstituted <=> 24 UDP + 24 H+ + Anteisopentadecanoyllipoteichoic acid (n=24), linked, glucose substituted. EC 2.4.1.52
isohexadecanoyl-lipoteichoic acid synthesis (n=24), linked, glucose substituted (rxn10306): 24 UDP-glucose + Isohexadecanoyllipoteichoic acid (n=24), linked, unsubstituted <=> 24 UDP + 24 H+ + Isohexadecanoyllipoteichoic acid (n=24), linked, glucose substituted. EC 2.4.1.52
UDP-glucose:poly(glycerol-phosphate) alpha-D-glucosyltransferase (rxn17604): (Glycerophosphate)n + UDP-GLUCOSE <=> UDP + alpha-D-Glucosylpoly(glycerol phosphate). EC 2.4.1.52; MetaCyc 2.4.1.52-RXN; also called UDP glucose-poly(glycerol-phosphate) alpha-glucosyltransferase; poly(glycerol-phosphate) alpha-glucosyltransferase; uridine diphosphoglucose-poly(glycerol-phosphate) alpha-glucosyltransferase; not balanced as written (MI:C:12/H:19/O:10|CI:-1)
TEICHOICSYN5-RXN.c (rxn27284): Teichoic-P-Gro + UDP-GLUCOSE <=> UDP + H+ + Teichoic-P-Gro-Glc. EC 2.4.1.52; MetaCyc TEICHOICSYN5-RXN
unnamed reaction (rxn43295): UDP-glucose + Teichoic-P-Gro <=> UDP + H+ + Teichoic-P-Gro-Glc. EC 2.4.1.52; MetaCyc TEICHOICSYN5-RXN
UDPglucose:poly(ribitol-phosphate) beta-D-glucosyltransferase (rxn06225): UDP-glucose + (Ribitol phosphate)n <=> UDP + H+ + beta-D-Glucosylpoly(ribitol phosphate). EC 2.4.1.53; KEGG R02716
poly(ribitol-phosphate) beta-glucosyltransferase (rxn17605): (Ribitol phosphate)n + UDP-GLUCOSE <=> UDP + H+ + beta-D-glucosylpoly (ribotol phosphate). EC 2.4.1.53; MetaCyc 2.4.1.53-RXN; also called UDP glucose-poly(ribitol-phosphate) beta-glucosyltransferase; UDP-D-glucose polyribitol phosphate glucosyl transferase; UDP-D-glucose:polyribitol phosphate glucosyl transferase; UDP-glucose:poly(ribitol-phosphate) beta-D-glucosyltransferase; not balanced as written (MI:C:10/H:21/O:17/P:2/R:-1|CI:-2)
unnamed reaction (rxn45930): UDP-glucose + CPD-19308 <=> UDP + H+ + CPD-19309. EC 2.4.1.53; MetaCyc RXN-18017
GDP-mannose:undecaprenyl-phosphate D-mannosyltransferase (rxn05021): GDP-mannose + Undecaprenylphosphate <=> GDP + D-Mannosyl-1-phosphoundecaprenol. EC 2.4.1.54; KEGG R07257; MetaCyc 2.4.1.54-RXN; also called GDP mannose-undecaprenyl phosphate mannosyltransferase; GDP-D-mannose:lipid phosphate transmannosylase; guanosine diphosphomannose-undecaprenyl phosphate mannosyltransferase; undecaprenyl-phosphate mannosyltransferase
GDP-mannose:undecaprenyl-phosphate D-mannosyltransferase (rxn39801): GDP-mannose + di-trans,poly-cis-Undecaprenyl phosphate <=> GDP + D-Mannosyl-1-phosphoundecaprenol. EC 2.4.1.54; KEGG R07257; MetaCyc 2.4.1.54-RXN; Rhea 28118, 28119, 28120, 28121
UDP-N-acetyl-D-glucosamine:lipopolysaccharide N-acetylglucosaminyltransferase (rxn06067): UDP-N-acetylglucosamine + LPS <=> UDP + N-Acetyl-D-glucosaminyllipopolysaccharide. EC 2.4.1.56; KEGG R01996; also called UDP-N-acetyl-D-glucosamine:lipopolysaccharide; not balanced as written (CPDFORMERROR)
uridine diphosphoacetylglucosamine-lipopolysaccharide acetylglucosaminyltransferase (rxn17606): UDP-N-acetylglucosamine + Lipopolysaccharides <=> UDP + N-ACETYL-ETCETERA-LIPOPOLYSACCHARIDE. EC 2.4.1.56; MetaCyc 2.4.1.56-RXN; also called UDP-N-acetyl-D-glucosamine:lipopolysaccharide N-acetyl-D-glucosaminyltransferase; UDP-N-acetylglucosamine-lipopolysaccharide N-acetylglucosaminyltransferase; lipopolysaccharide N-acetylglucosaminyltransferase; not balanced as written (MI:C:-162/H:-281/N:-2/O:-88/P:-4|CI:9)
uridine diphosphoacetylglucosamine-lipopolysaccharide acetylglucosaminyltransferase (rxn17607): UDP-N-acetylglucosamine + Lipopolysaccharides <=> UDP + N-ACETYL-ETCETERA-LIPOPOLYSACCHARIDE. EC 2.4.1.56; MetaCyc 2.4.1.56-RXN; also called UDP-N-acetyl-D-glucosamine:lipopolysaccharide N-acetyl-D-glucosaminyltransferase; UDP-N-acetylglucosamine-lipopolysaccharide N-acetylglucosaminyltransferase; lipopolysaccharide N-acetylglucosaminyltransferase; not balanced as written (MI:C:-162/H:-281/N:-2/O:-88/P:-4|CI:9); obsolete duplicate of rxn17606
unnamed reaction (rxn46135): UDP-N-acetylglucosamine + core oligosaccharide-lipid A (E. coli K-12 core type) (no GlcNAc) <=> UDP + H+ + lipid A-core. EC 2.4.1.56; MetaCyc RXN-19737
GDP mannose-phosphatidyl-myo-inositol alpha-mannosyltransferase (rxn17608): GDP-mannose + Phosphatidylinositol <=> GDP + H+ + 1-phosphatidyl-myo-inositol 2-mannose. EC 2.4.1.57; MetaCyc 2.4.1.57-RXN; also called GDP-mannose:1-phosphatidyl-1D-myo-inositol alpha-D-mannosyltransferase; GDPmannose:1-phosphatidyl-myo-inositol alpha-D-mannosyltransferase; guanosine diphosphomannose-phosphatidyl-inositol alpha-mannosyltransferase; phosphatidyl-myo-inositol alpha-mannosyltransferase
uridine diphosphoglucose-lipopolysaccharide glucosyltransferase (rxn17609): Lipopolysaccharides + UDP-GLUCOSE <=> UDP + D-Glucosyllipopolysaccharide. EC 2.4.1.58; MetaCyc 2.4.1.58-RXN; also called UDP-glucose:lipopolysaccharide glucosyltransferase; UDP-glucose:lipopolysaccharide glucosyltransferase I; lipopolysaccharide glucosyltransferase; lipopolysaccharide glucosyltransferase I; not balanced as written (CPDFORMERROR)
RXN0-5120.c (rxn26102): heptosyl-heptosyl-kdo2-lipidA + UDP-GLUCOSE <=> UDP + H+ + glucosyl-(heptosyl)2-Kdo2-lipid A. EC 2.4.1.58; dG'0 -2.1 +/- 0.5 kcal/mol (eQuilibrator); MetaCyc RXN0-5120
RXN0-5120.p (rxn26104): heptosyl-heptosyl-kdo2-lipidA + UDP-GLUCOSE <=> UDP + H+ + glucosyl-(heptosyl)2-Kdo2-lipid A. EC 2.4.1.58; dG'0 -2.1 +/- 0.5 kcal/mol (eQuilibrator); MetaCyc RXN0-5120; obsolete duplicate of rxn26102
RXN0-5126.c (rxn26115): galactosyl-(glucosyl)2-(heptosyl)3-Kdo2-lipid A-bisphosphate + UDP-GLUCOSE <=> UDP + H+ + galactosyl-(glucosyl)3-(heptosyl)3-Kdo2-lipid A-bisphosphate. EC 2.4.1.58; dG'0 -2.1 +/- 0.5 kcal/mol (eQuilibrator); MetaCyc RXN0-5126
RXN0-5120.c.metaexp.CPD-12575 (rxn37435): UDP-glucose + heptosyl-heptosyl-kdo2-lipidA <=> UDP + H+ + glucosyl-(heptosyl)2-Kdo2-lipid A. EC 2.4.1.58; dG'0 -1.4 +/- 0.6 kcal/mol (eQuilibrator); MetaCyc RXN0-5120
RXN0-5120.p.metaexp.CPD-12575 (rxn37436): UDP-glucose + heptosyl-heptosyl-kdo2-lipidA <=> UDP + H+ + glucosyl-(heptosyl)2-Kdo2-lipid A. EC 2.4.1.58; dG'0 -1.4 +/- 0.6 kcal/mol (eQuilibrator); MetaCyc RXN0-5120; obsolete duplicate of rxn37435
RXN0-5126.c.metaexp.CPD-12575 (rxn37438): UDP-glucose + galactosyl-(glucosyl)2-(heptosyl)3-Kdo2-lipid A-bisphosphate <=> UDP + H+ + galactosyl-(glucosyl)3-(heptosyl)3-Kdo2-lipid A-bisphosphate. EC 2.4.1.58; dG'0 -1.4 +/- 0.6 kcal/mol (eQuilibrator); MetaCyc RXN0-5126
CDPabequose:D-mannosyl-L-rhamnosyl-D-galactose-1-diphospholipid D-abequosyltransferase (rxn06733): CDP-abequose + D-Mannosyl-L-rhamnosyl-D-galactose-1-diphospholipid <=> H+ + CDP + D-Abequosyl-D-mannosyl-rhamnosyl-D-galactose-1-diphospholipid. EC 2.4.1.60; dG'0 -2.7 +/- 0.7 kcal/mol (eQuilibrator); KEGG R04581; MetaCyc ABEQUOSYLTRANSFERASE-RXN; Rhea 34183, 34184, 34185, 34186; also called CDPabequose:D-mannosyl-L-rhamnosyl-D-galactose-1-diphospholipid; D-abequosyltransferase
abequosyltransferase (rxn19022): CDP-abequose + D-Mannosyl-L-rhamnosyl-D-galactose-1-diphospholipid <=> H+ + CDP + D-abequosyl-D-mannosyl-L-rhamnosyl-D-galactose-1-diphospholipid. EC 2.4.1.60; MetaCyc ABEQUOSYLTRANSFERASE-RXN; also called CDP-abequose:D-mannosyl-L-rhamnosyl-D-galactose-1-diphospholipid D-abequosyltransferase; trihexose diphospholipid abequosyltransferase; not balanced as written (MI:C:-50/H:-84/O:4/R:2)
unnamed reaction (rxn41381): H+ + CDP => CDP-abequose + D-Mannosyl-L-rhamnosyl-D-galactose-1-diphospholipid. EC 2.4.1.60; MetaCyc ABEQUOSYLTRANSFERASE-RXN; not balanced as written (MI:C:-79/H:-130/O:-24/P:-2|CI:2)
R05110 (rxn03460): UDP-galactose + GD2 <=> UDP + H+ + GD1b. EC 2.4.1.62; KEGG R05110, R05948
R05111 (rxn03461): UDP-galactose + GA2 <=> UDP + H+ + CPD-19631. EC 2.4.1.62; KEGG R05111, R05956
UDPgalactose:N-acetyl-D-galactosaminyl-(N-acetylneuraminyl)-D-galactosyl-D-glucosyl-N-acylsphingosine beta-1,3-D-galactosyltransferase (rxn06749): UDP-galactose + GM2 <=> UDP + H+ + GM1. EC 2.4.1.62; KEGG R04631, R05941; also called UDPgalactose:N-acetyl-D-galactosaminyl-(N-acetylneuraminyl)-D-; beta-1,3-D-galactosyltransferase; galactosyl-D-glucosyl-N-acylsphingosine
uridine diphosphogalactose-ceramide galactosyltransferase (rxn19760): UDP-galactose + CPD-1100 <=> UDP + H+ + CPD-7188. EC 2.4.1.62; MetaCyc GANGLIOSIDE-GALACTOSYLTRANSFERASE-RXN; also called GM1-synthase; UDP galactose-LAC Tet-ceramide alpha-galactosyltransferase; UDP-galactose-GM2 galactosyltransferase; UDP-galactose-GM2 ganglioside galactosyltransferase
unnamed reaction (rxn42111): GA2 + UDP-D-galactopyranose <=> UDP + H+ + CPD-19631. EC 2.4.1.62; MetaCyc RXN-18270; Rhea 41960, 41961, 41962, 41963
UDPglucose:2-hydroxy-2-methylpropanenitrile beta-D-glucosyltransferase (rxn02589): UDP + H+ + Linamarin <=> UDP-glucose + Acetone cyanhydrin. EC 2.4.1.63; KEGG R03625; MetaCyc LINAMARIN-SYNTHASE-RXN; Rhea 20009, 20010, 20011, 20012; also called Linamarin synthase; UDP glucose ketone cyanohydrin glucosyltransferase; UDP-glucose:2-hydroxy-2-methylpropanenitrile beta-D-glucosyltransferase; UDP-glucose:ketone cyanohydrin beta-glucosyltransferase
uridine diphosphoglucose-ketone glucosyltransferase (rxn20039): Acetone cyanhydrin + UDP-GLUCOSE <=> UDP + H+ + Linamarin. EC 2.4.1.63; MetaCyc LINAMARIN-SYNTHASE-RXN; also called UDP glucose ketone cyanohydrin glucosyltransferase; UDP-glucose:2-hydroxy-2-methylpropanenitrile beta-D-glucosyltransferase; UDP-glucose:ketone cyanohydrin beta-glucosyltransferase; linamarin synthase
RXN-9643.c (rxn25733): 2-Hydroxy-2-methylbutyronitriles + UDP-GLUCOSE <=> UDP + H+ + Lotaustralin. EC 2.4.1.63; MetaCyc RXN-9643
Linamarin synthase (rxn31749): UDP-glucose + Acetone cyanhydrin <=> UDP + H+ + Linamarin. EC 2.4.1.63; KEGG R03625; MetaCyc LINAMARIN-SYNTHASE-RXN; Rhea 20009, 20010, 20011, 20012; also called UDP glucose ketone cyanohydrin glucosyltransferase; UDP-glucose:2-hydroxy-2-methylpropanenitrile beta-D-glucosyltransferase; UDP-glucose:ketone cyanohydrin beta-glucosyltransferase; UDPglucose:2-hydroxy-2-methylpropanenitrile; obsolete duplicate of rxn02589
RXN-9643 (rxn32197): UDP-glucose + 2-hydroxy-2-methylbutyronitrile <=> UDP + H+ + Lotaustralin. EC 2.4.1.63
RXN-9643.c.metaexp.CPD-12575_CPD-12699 (rxn37424): UDP-glucose + (2R)-2-Hydroxy-2-methylbutanenitrile <=> UDP + H+ + Lotaustralin. EC 2.4.1.63; KEGG R10037; MetaCyc RXN-9643; also called UDP-glucose:(2R)-2-Hydroxy-2-methylbutanenitrile beta-D-glucosyltransferase
alpha,alpha-Trehalose:orthophosphate beta-D-glucosyltransferase (rxn01966): Phosphate + TRHL <=> D-Glucose + beta-D-Glucose 1-phosphate. EC 2.4.1.64; dG'0 1.3 +/- 0.6 kcal/mol (openTECR); KEGG R02727, R06053; MetaCyc ALPHAALPHA-TREHALOSE-PHOSPHORYLASE-RXN; Rhea 23512, 23513, 23514, 23515; also called a,a-trehalose:phosphate beta-D-glucosyltransferase
maltose:phosphate 1-beta-D-glucosyltransferase (rxn07015): Phosphate => D-Glucose + beta-D-Glucose 1-phosphate. EC 2.4.1.64, 2.4.1.8; also called a,a-trehalose:phosphate beta-D-glucosyltransferase; not balanced as written (MI:C:12/H:22/O:11)
alpha,alpha-Trehalose:orthophosphate beta-D-glucosyltransferase (rxn15359): Phosphate + TRHL <=> beta-D-Glucose + beta-D-Glucose 1-phosphate. EC 2.4.1.64; dG'0 1.3 +/- 0.6 kcal/mol (openTECR); KEGG R02727, R06053; MetaCyc ALPHAALPHA-TREHALOSE-PHOSPHORYLASE-RXN; also called a,a-trehalose:phosphate beta-D-glucosyltransferase; alpha,alpha-trehalose phosphorylase; alpha,alpha-trehalose:phosphate beta-D-glucosyltransferase; trehalose phosphorylase
alpha,alpha-Trehalose:orthophosphate beta-D-glucosyltransferase (rxn15360): Phosphate + TRHL <=> beta-D-Glucose 1-phosphate + alpha-D-Glucose. EC 2.4.1.64; dG'0 1.3 +/- 0.6 kcal/mol (openTECR); KEGG R02727, R06053; also called a,a-trehalose:phosphate beta-D-glucosyltransferase
GDP-L-fucose:beta-D-galactosyl-N-acetyl-D-glucosaminyl-R 4-fucosyltransferase (rxn03132): GDP-L-fucose + 1,3-beta-D-Galactosyl-N-acetyl-D-glucosaminyl-R <=> GDP + H+ + 1,3-beta-D-Galactosyl-(alpha-1,4-L-fucosyl)-N-acetyl-D-glucosaminyl- R. EC 2.4.1.65; KEGG R04553; also called 4-fucosyltransferase; GDP-L-fucose:beta-D-galactosyl-N-acetyl-D-glucosaminyl-R
(Lea)-dependent (alpha-3/4)-fucosyltransferase (rxn17610): 1,3-beta-D-Galactosyl-N-acetyl-D-glucosaminyl-R + GUANOSINE_DIPHOSPHATE_FUCOSE <=> GDP + H+ + 1,3-beta-D-Galactosyl-(alpha-1,4-L-fucosyl)-N-acetyl-D-glucosaminyl- R. EC 2.4.1.65; MetaCyc 2.4.1.65-RXN; also called 3-alpha-galactosyl-N-acetylglucosaminide 4-alpha-L-fucosyltransferase; 3-galactosyl-N-acetylglucosaminide 4-alpha-L-fucosyltransferase; FucT-II; GDP-L-fucose:3-beta-D-galactosyl-N-acetyl-D-glucosaminyl-R 4I-alpha-L-fucosyltransferase
unnamed reaction (rxn42479): 1,3-beta-D-Galactosyl-N-acetyl-D-glucosaminyl-R + GDP-beta-L-fucose <=> GDP + H+ + 1,3-beta-D-Galactosyl-(alpha-1,4-L-fucosyl)-N-acetyl-D-glucosaminyl- R. EC 2.4.1.65; MetaCyc 2.4.1.65-RXN; Rhea 23628, 23629, 23630, 23631
UDPglucose:5-(D-galactosyloxy)-L-lysine-procollagen D-glucosyltransferase (rxn06708): UDP-glucose + Procollagen 5-(D-galactosyl)-L-lysine <=> UDP + 1,2-D-Glucosyl-5-D-(galactosyloxy)-L-lysine-procollagen. EC 2.4.1.66; KEGG R04491; also called UDPglucose:5-(D-galactosyloxy)-L-lysine-procollagen; not balanced as written (MI:C:-1/H:-1/N:-1/O:-1)
UDP-glucose:(2S,5R)-5-O-(beta-D-galactosyl)-5-hydroxy-L-lysine-[procollagen] D-glucosyltransferase (rxn20610): PROCOLLAGEN-5-GALACTOSYLOXY-L-LYSINE + UDP-GLUCOSE <=> UDP + H+ + 1,2-D-Glucosyl-5-D-(galactosyloxy)-L-lysine-procollagen. EC 2.4.1.66; MetaCyc PROCOLLAGEN-GLUCOSYLTRANSFERASE-RXN; also called UDP-glucose-collagenglucosyltransferase; UDP-glucose:5-(D-galactosyloxy)-L-lysine-procollagen D-glucosyltransferase; collagen glucosyltransferase; collagen hydroxylysyl glucosyltransferase
unnamed reaction (rxn42143): UDP-glucose + PROCOLLAGEN-5-GALACTOSYLOXY-L-LYSINE <=> UDP + H+ + 1,2-D-Glucosyl-5-D-(galactosyloxy)-L-lysine-procollagen. EC 2.4.1.66; MetaCyc PROCOLLAGEN-GLUCOSYLTRANSFERASE-RXN
1-alpha-D-Galactosyl-myo-inositol:raffinose galactosyltransferase (rxn02451): Melitose + Galactinol <=> L-Inositol + Stachyose. EC 2.4.1.67; dG'0 -0.8 +/- 0.0 kcal/mol (openTECR); KEGG R03418, R06042; MetaCyc 2.4.1.67-RXN; Rhea 20776, 20777, 20778, 20779; also called Galactinol-raffinose galactosyltransferase; alpha-D-galactosyl-(1->3)-1D-myo-inositol:raffinose galactosyltransferase; alpha-D-galactosyl-(1->3)-myo-inositol:raffinose galactosyltransferase; galactinol---raffinose galactosyltransferase